Caption: Synthetic pathway for the preparation of ChoK inhibitors: (A) JAS239 Synthesis: a) 2-chloroethan-1-ol, autoclave 160 °C, 4 h; b) Ac2O, Et3N, DCM, -20 °C-RT, 3 h; c) AcONa, EtOH, reflux, 5 h.(B) MN58b Synthesis: d) HBr, cetyltrimethylammonium bromide (C16H33N(CH3)3Br), acetic acid, reflux, 24 h; e) N,N-dimethylpyridin-4-amine, EtOH, autoclave 160 °C, 3 h.
Paper: Direct Inhibition of Choline Kinase by a Near-Infrared Fluorescent Carbocyanine. Sean P. Arlauckas, et al. Mol Cancer Ther. ;13(9):2149-2158. PMC4209917, F3
Pathway figure: Direct Inhibition of Choline Kinase by a Near-Infrared Fluorescent Carbocyanine
